nitrate reduction V (assimilatory)

Organisms with evidence: Neurospora crassa
Source: MetaCyc

Reactions in order:
1. H+ + nitrate + NADPH => nitrite + H2O + NADP+ (EC 1.7.1.3; NITRATE-REDUCTASE-NADPH-RXN)
   enzyme: nitrate reductase [Neurospora crassa], encoded by nit-3 (NCU05298); cofactors: heme b, MoO2-molybdopterin cofactor, FAD; inhibited by p-hydroxymercuribenzoate
2. nitrite + 3 NAD(P)H + 5 H+ => ammonium + 3 NAD(P)+ + 2 H2O (EC 1.7.1.4; RXN0-6377)
   enzyme: nitrite reductase [Neurospora crassa], encoded by nit-6 (NCU04720); cofactors: a [4Fe-4S] iron-sulfur cluster, siroheme, FAD; inhibited by hydrogensulfite (competitive), carbon monoxide, hydrogen cyanide (competitive), HS- (noncompetitive), o-phenanthroline (noncompetitive)

Genes (2): nit-3, nit-6

Identifier: PWY-5675
Synonyms: nitrate assimilation
Pathway class: Nitrate Reduction
Expected taxonomic range: Bacteria; Fungi
Key reactions: nitrate reductase
